A KEGG ortholog group

[Pathways]
- Protein processing in endoplasmic reticulum (map04141)

[Functional classification]
- KEGG Orthology (KO) > Brite Hierarchies > Protein families: genetic information processing > Chaperones and folding catalysts
- Chaperones and folding catalysts > Heat shock proteins > this ortholog

The ortholog described above: HSP20 family protein
KEGG ortholog K13993
Symbol: HSP20

[Genes in model organisms]
- Saccharomyces cerevisiae (budding yeast): HSP26, HSP42
- Arabidopsis thaliana (thale cress): AT1G07400, AT1G52560, AT1G53540, AT1G54050, AT1G59860, AT2G29500, HSP17.4, ATHSP22.0, AT4G21870, HSP23.6-MITO, HSP21, HSP17.6II, HSP17.6A, AT5G20970, AT5G37670, AT5G51440, HSP18.2
- Bacillus subtilis subsp. subtilis 168: cotP, yocM
- Schizosaccharomyces pombe (fission yeast): hsp20, hsp16
- Oryza sativa japonica (Japanese rice): 107278626, HSP18.0, HSP16.6, HSP17.9B, HSP16.9C, HSP16.9A, HSP16.9B, HSP18.9, HSP19.0, HSP17.8, HSP24.1, HSP18.6, HSP26.7, hsp17.9, HSP17.4, HSP18.1, HSP17.7, HSP23.2, HSP26.2, HSP16.0, HSP18.8, HSP21.9, 9271911
- Mycobacterium tuberculosis H37Rv: hsp
- Synechocystis sp. PCC 6803: hsp17

[Cross-references]
- COG: COG0071

[References]
- Sun W et al. At-HSP17.6A, encoding a small heat-shock protein in Arabidopsis, can enhance osmotolerance upon overexpression. Plant J 27:407-15 (2001) doi:10.1046/j.1365-313X.2001.01107.x
- Liu IC et al. The histone deacetylase Hos2 forms an Hsp42-dependent cytoplasmic granule in quiescent yeast cells. Mol Biol Cell 23:1231-42 (2012) doi:10.1091/mbc.E11-09-0752
